Reactions of EC class no EC number outside named pathways (BKMS-react) (part 9 of 12)

1412. holo-[hydroxymethylbilane synthase] + porphobilinogen = holo [hydroxymethylbilane synthase] ES intermediate + ammonium
   enzyme: no enzyme assigned
   note: natural substrates, generic, protein
   ids: MetaCyc RXN-21526
1413. holo [hydroxymethylbilane synthase] ES intermediate + porphobilinogen = [hydroxymethylbilane synthase] ES2 intermediate + ammonium
   enzyme: no enzyme assigned
   note: natural substrates, generic, protein
   ids: MetaCyc RXN-21527
1414. L-glycero-L-galacto-octuluronate-1-phosphate = glycerone phosphate + aldehydo-L-arabinuronate
   enzyme: no enzyme assigned
   note: natural substrates
   ids: MetaCyc RXN-21532
1415. nascent peptidoglycan with (L-alanyl-gamma-D-glutamyl-meso-2,6-diaminopimeloyl-D-alanine) tetrapeptide + peptidoglycan internal segment with (L-alanyl-gamma-D-glutamyl-meso-2,6-diaminopimelate) tripeptide = nascent peptidoglycan with L,D cross links (containing meso-diaminopimelate and no D-alanine) + D-alanine
   enzyme: no enzyme assigned
   note: natural substrates, generic
   ids: MetaCyc RXN-21535
1416. nascent peptidoglycan with (L-alanyl-gamma-D-glutamyl-meso-2,6-diaminopimeloyl-D-alanine) tetrapeptide + D-methionine = nascent peptidoglycan with (L-alanyl-gamma-D-glutamyl-meso-2,6-diaminopimeloyl-D-methionine) tetrapeptide + D-alanine
   enzyme: no enzyme assigned
   note: natural substrates, generic
   ids: MetaCyc RXN-21536
1417. keto-L-glycero-L-galacto-octuluronate = L-glycero-L-galacto-octulonopyranose
   enzyme: no enzyme assigned
   note: natural substrates
   ids: MetaCyc RXN-21537
1418. methylcob(III)alamin-[methionine synthase] + L-homocysteine = cob(I)alamin-[methionine synthase] + L-methionine + H+
   enzyme: no enzyme assigned
   note: natural substrates, protein
   ids: MetaCyc RXN-21538
1419. 5-methyltetrahydrofolate + cob(I)alamin-[methionine synthase] + H+ = tetrahydrofolate + methylcob(III)alamin-[methionine synthase]
   enzyme: no enzyme assigned
   note: natural substrates, protein
   ids: MetaCyc RXN-21539
1420. laccaate D + dioxygen = kermesate
   enzyme: no enzyme assigned
   note: natural substrates
   ids: MetaCyc RXN-21542
1421. laccaate anthrone + dioxygen = laccaate D
   enzyme: no enzyme assigned
   note: natural substrates
   ids: MetaCyc RXN-21543
1422. malonyl-CoA + H+ = laccaate anthrone + coenzyme A + CO2 + H2O
   enzyme: no enzyme assigned
   note: natural substrates
   ids: MetaCyc RXN-21545
1423. (R)-2-methylimino-1-phenylpropan-1-ol + H2O + H+ = 1-hydroxy-1-phenylpropan-2-one + methylamine
   enzyme: no enzyme assigned
   note: natural substrates
   ids: MetaCyc RXN-21559
1424. molybdate + molybdopterin adenine dinucleotide + oxidized electron carrier = MoO3-molybdopterin cofactor + reduced one electron carrier + AMP
   enzyme: no enzyme assigned
   note: natural substrates, generic, nucleotide, protein
   ids: MetaCyc RXN-21563
1425. [L-cysteine desulfurase]-S-sulfanyl-L-cysteine + [bis(guanylyl molybdopterin) cofactor chaperone]-L-cysteine = [L-cysteine desulfurase]-L-cysteine + [bis(guanylyl molybdopterin) cofactor chaperone]-S-sulfanyl-L-cysteine
   enzyme: no enzyme assigned
   note: A pyridoxal-phosphate protein. The sulfur from free L-cysteine is first transferred to a cysteine residue in the active site, and then passed on to various other acceptors. The enzyme is involved in the biosynthesis of iron-sulfur clusters, thio-nucleosides in tRNA, thiamine, biotin, lipoate and pyranopterin (molybdopterin) |CITS: [12382038]|. In Azotobacter vinelandii, this sulfur provides the inorganic sulfide required for nitrogenous metallocluster formation |CITS: [8464885]|.  This is one of two reactions catalyzed by the enzyme. The overall reaction is given above.; natural substrates, protein
   ids: MetaCyc RXN-21565
1426. aspartame + H2O = L-aspartyl-L-phenylalanine + methanol + H+
   enzyme: no enzyme assigned
   note: natural substrates
   ids: MetaCyc RXN-21569
1427. (12R)-HpETE + glutathione = 12(R)-HETE + glutathione disulfide + H2O
   enzyme: no enzyme assigned
   note: natural substrates
   ids: MetaCyc RXN-21584
1428. emodin + reduced two electron carrier + H+ = 3,8,9,10-tetrahydroxy-6-methyl-1,4-dihydroanthracen-1-one + oxidized electron carrier
   enzyme: no enzyme assigned
   note: natural substrates, generic
   ids: MetaCyc RXN-21588
1429. (+)-catechin + oxidized electron carrier + H2O = (2R,3S)-leucocyanidin + reduced two electron carrier
   enzyme: no enzyme assigned
   note: natural substrates, generic
   ids: MetaCyc RXN-21598
1430. (2R,3S)-leucocyanidin + oxidized electron carrier = (+)-taxifolin + reduced two electron carrier + H+
   enzyme: no enzyme assigned
   note: natural substrates, generic
   ids: MetaCyc RXN-21599
1431. 11-hydroxycucurbitadienol = mogrol
   enzyme: no enzyme assigned
   note: natural substrates
   ids: MetaCyc RXN-21600
1432. 2-[(3Z)-indol-3-ylidene]acetaldehyde + H2O = (2R)-2-hydroxy-2-(indol-3-yl)acetaldehyde
   enzyme: no enzyme assigned
   note: natural substrates
   ids: MetaCyc RXN-21803
1433. (indol-3-yl)ethanol + dioxygen = 2-(-indol-3-ylidene)ethanol + hydrogen peroxide
   enzyme: no enzyme assigned
   note: natural substrates
   ids: MetaCyc RXN-21804
1434. 2-(-indol-3-ylidene)ethanol + H2O = (indol-3-yl)glycol
   enzyme: no enzyme assigned
   note: natural substrates
   ids: MetaCyc RXN-21805
1435. (indol-3-yl)acetate + dioxygen = 2-[(3Z)-indol-3-ylidene]acetate + hydrogen peroxide
   enzyme: no enzyme assigned
   note: natural substrates
   ids: MetaCyc RXN-21806
1436. 2-[(3Z)-indol-3-ylidene]acetate + H2O = (2R)-2-hydroxy-2-(indol-3-yl)acetate
   enzyme: no enzyme assigned
   note: natural substrates
   ids: MetaCyc RXN-21807
1437. (indol-3-yl)acetaldehyde + dioxygen = 2-[(3Z)-indol-3-ylidene]acetaldehyde + hydrogen peroxide
   enzyme: no enzyme assigned
   note: natural substrates
   ids: MetaCyc RXN-21808
1438. L-tryptophan + dioxygen = (2S)-2-amino-3-[(3Z)-indol-3-ylidene]propanoate + hydrogen peroxide
   enzyme: no enzyme assigned
   note: natural substrates
   ids: MetaCyc RXN-21812
1439. (3R)-3-hydroxy-L-tryptophan + dioxygen + H2O + H+ = (2R)-2-hydroxy-2-(indol-3-yl)acetaldehyde + ammonium + CO2 + hydrogen peroxide
   enzyme: no enzyme assigned
   note: natural substrates
   ids: MetaCyc RXN-21813
1440. (2S)-2-amino-3-[(3Z)-indol-3-ylidene]propanoate + H2O = (3R)-3-hydroxy-L-tryptophan
   enzyme: no enzyme assigned
   note: natural substrates
   ids: MetaCyc RXN-21814
1441. lignin + glucuronoxylan + H+ = lignin--acetylated glucuronoxylan complex + H2O
   enzyme: no enzyme assigned
   note: natural substrates, polymer
   ids: MetaCyc RXN-21819
1442. S-adenosyl-L-methionine + 5'-(5'-triphosphoguanosine)-AACA-[mRNA] = S-adenosyl-L-homocysteine + 5'-(5'-triphosphoguanosine)-AmACA-[mRNA] + H+
   enzyme: no enzyme assigned
   note: natural substrates, nucleotide
   ids: MetaCyc RXN-21821
1443. S-adenosyl-L-methionine + 5'-(5'-triphosphoguanosine)-AmACA-[mRNA] = S-adenosyl-L-homocysteine + 5'-(N7-methyl'-(5'-triphosphoguanosine)-AACA-[mRNA]
   enzyme: no enzyme assigned
   note: natural substrates, nucleotide
   ids: MetaCyc RXN-21822
1444. [protein]-L-histidine + 5'-triphospho-AACA-[mRNA] + H+ = [protein]-L-histidyl-(5')phosphonato-AACA-[mRNA] + H2O
   enzyme: no enzyme assigned
   note: natural substrates, nucleotide, protein
   ids: MetaCyc RXN-21824
1445. [protein]-L-histidyl-(5')phosphonato-AACA-[mRNA] + GDP + H2O = 5'-(5'-triphosphoguanosine)-AACA-[mRNA] + [protein]-L-histidine + diphosphate
   enzyme: no enzyme assigned
   note: natural substrates, nucleotide, protein
   ids: MetaCyc RXN-21825
1446. cycloartenol + dioxygen + ferrocytochrome b5 + H+ = (3beta,9beta)-4alpha-demethyl-4alpha-methylhydroxy-9,19-cyclolanost-24-en-3-ol + H2O + ferricytochrome b5
   enzyme: no enzyme assigned
   note: natural substrates, protein
   ids: MetaCyc RXN-21826
1447. (3beta,9beta)-4alpha-demethyl-4alpha-methylhydroxy-9,19-cyclolanost-24-en-3-ol + ferrocytochrome b5 + dioxygen + H+ = (3beta,9beta)-4alpha-demethyl-4alpha-formyl-9,19-cyclolanost-24-en-3-ol + ferricytochrome b5 + H2O
   enzyme: no enzyme assigned
   note: natural substrates, protein
   ids: MetaCyc RXN-21827
1448. (3beta,9beta)-4alpha-demethyl-4alpha-formyl-9,19-cyclolanost-24-en-3-ol + dioxygen + ferrocytochrome b5 + H+ = (3beta,9beta)-4alpha-demethyl-4alpha-carboxy-9,19-cyclolanost-24-en-3-ol + H2O + ferricytochrome b5
   enzyme: no enzyme assigned
   note: natural substrates, protein
   ids: MetaCyc RXN-21828
1449. 4alpha-methyl-5alpha-cholesta-7,24-dien-3beta-ol + ferrocytochrome b5 + dioxygen + H+ = 4alpha-methylhydroxy-5alpha-cholest-7,24-dien-3beta-ol + ferricytochrome b5 + H2O
   enzyme: no enzyme assigned
   note: natural substrates, protein
   ids: MetaCyc RXN-21833
1450. 4alpha-methylhydroxy-5alpha-cholest-7,24-dien-3beta-ol + ferrocytochrome b5 + dioxygen + H+ = 4alpha-formyl-5alpha-cholest-7,24-dien-3beta-ol + ferricytochrome b5 + H2O
   enzyme: no enzyme assigned
   note: natural substrates, protein
   ids: MetaCyc RXN-21834
1451. 4alpha-formyl-5alpha-cholest-7,24-dien-3beta-ol + ferrocytochrome b5 + dioxygen + H+ = 4alpha-carboxy-5alpha-cholesta-7,24-dien-3beta-ol + ferricytochrome b5 + H2O
   enzyme: no enzyme assigned
   note: natural substrates, protein
   ids: MetaCyc RXN-21835
1452. aerobactin + Fe3+ = iron(III)-aerobactin + H+
   enzyme: no enzyme assigned
   note: natural substrates
   ids: MetaCyc RXN-21841
1453. prephenate + cytosine2501 in 23S rRNA + oxidized electron carrier + H+ = 3-phenyl-2-oxopropanoate + 5-hydroxycytosine2501 in 23S rRNA + CO2 + reduced two electron carrier
   enzyme: no enzyme assigned
   note: This is a hypothetical reaction proposed for the |FRAME: G6746| gene product, based on the observation that 1. The gene product is responsible for the 5-hydroxylation of cytidine 2501 in 23S rRNA, and 2. |FRAME: PREPHENATE| is necessary for the hydroxylation. It is based on the activity of the |FRAME: G7020| gene, but has not been verified. The nature of the electron donor has not been discussed |CITS: [29069499]|.; natural substrates, generic, nucleotide
   ids: MetaCyc RXN-21990
1454. inactive Der GTPase = Der GTPase
   enzyme: no enzyme assigned
   note: natural substrates, protein
   ids: MetaCyc RXN-21992
1455. 2-heptyl-4-quinolone = 2-heptyl-4-hydroxyquinoline
   enzyme: no enzyme assigned
   note: natural substrates
   ids: MetaCyc RXN-22018
1456. acetaldehyde + 2-oxobutanoate + H+ = sotolon + H2O
   enzyme: no enzyme assigned
   note: |FRAME: CPD-23998 Sotolon| can be formed in an aldol condensation reaction between |FRAME: 2-OXOBUTANOATE| and |FRAME: ACETALD| in specific model dilute alcohol solution (high ethanol and reducing sugar levels) representing wines during oxidative aging. |FRAME: 2-OXOBUTANOATE 2-Oxobutanoate| is formed by degradation of |FRAME: THR|, either chemically, or by the action of |FRAME: EC-4.3.1.19| |CITS: [Sulser67][Takahashi76][Pham95][Cutzach98][20486709]|. |FRAME: 2-OXOBUTANOATE| can also be formed, to a lesser extent, by degradation of |FRAME: ASCORBATE| |CITS: [10552647]|.; natural substrates
   ids: MetaCyc RXN-22021
1457. 2-heptyl-1-hydroxy-4(1H)-quinolinone = 2-heptyl-4-hydroxyquinoline N-oxide
   enzyme: no enzyme assigned
   note: |FRAME: CPD-23999 2-heptyl-1-hydroxy-4(1H)-quinolinone| is a tautomer of |FRAME: CPD-7975| (HQNO), which is a respiratory toxin produced by |FRAME: TAX-287| that suppresses the growth of many Gram-positive bacteria |CITS: [1493979]|. This 1H-4-oxo tautomer is presumed to prevail in aqueous solutions at pH 7 |CITS: [33064871]|.; natural substrates
   ids: MetaCyc RXN-22028
1458. Nomega-phosphocreatine = creatinine phosphate + H2O
   enzyme: no enzyme assigned
   note: natural substrates
   ids: MetaCyc RXN-22062
1459. creatinine phosphate + H2O = creatinine + phosphate
   enzyme: no enzyme assigned
   note: natural substrates
   ids: MetaCyc RXN-22063
1460. (E)-4-(methylsulfanyl)butanal oxime + NADPH + dioxygen + L-cysteine + H+ = (Z)-1-(L-cystein-S-yl)-N-hydroxy-omega-(methylsulfanyl)butan-1-imine + NADP+ + H2O
   enzyme: no enzyme assigned
   note: natural substrates
   ids: MetaCyc RXN-2207
1461. UDP-3-acetamido-2-amino-2,3-dideoxy-alpha-D-glucuronate + glycine = UDP-3-acetamido-2-(glycyl)amino-2,3-dideoxy-alpha-D-glucuronate + H2O
   enzyme: no enzyme assigned
   note: natural substrates
   ids: MetaCyc RXN-22156
1462. poriferasterol + reduced two electron carrier = clionasterol + oxidized electron carrier
   enzyme: no enzyme assigned
   note: natural substrates, generic
   ids: MetaCyc RXN-22197
1463. (24E)-24-ethylidenelophenol + ferrocytochrome b5 + dioxygen + H+ = (24E)-4alpha-hydroxymethyl-stigmasta-7,24(241)-dien-3beta-ol + ferricytochrome b5 + H2O
   enzyme: no enzyme assigned
   note: natural substrates, protein
   ids: MetaCyc RXN-22200
1464. (24E)-4alpha-hydroxymethyl-stigmasta-7,24(241)-dien-3beta-ol + ferrocytochrome b5 + dioxygen + H+ = (24E)-4alpha-formyl-stigmasta-7,24(241)-dien-3beta-ol + ferricytochrome b5 + H2O
   enzyme: no enzyme assigned
   note: natural substrates, protein
   ids: MetaCyc RXN-22201
1465. (24E)-4alpha-formyl-stigmasta-7,24(241)-dien-3beta-ol + ferrocytochrome b5 + dioxygen + H+ = (24E)-4alpha-carboxy-stigmasta-7,24(241)-dien-3beta-ol + ferricytochrome b5 + H2O
   enzyme: no enzyme assigned
   note: natural substrates, protein
   ids: MetaCyc RXN-22202
1466. xanthommatin + methanol + H+ = alpha3-methoxyxanthommatin + H2O
   enzyme: no enzyme assigned
   note: natural substrates
   ids: MetaCyc RXN-22276
1467. alpha3-methoxyxanthommatin + methanol + H+ = alpha3,alpha11-dimethoxyxanthommatin + H2O
   enzyme: no enzyme assigned
   note: natural substrates
   ids: MetaCyc RXN-22277
1468. hydrogen selenide = selenide + H+
   enzyme: no enzyme assigned
   note: natural substrates
   ids: MetaCyc RXN-22285
1469. hydrosulfide + H+ = hydrogen sulfide
   enzyme: no enzyme assigned
   note: natural substrates
   ids: MetaCyc RXN-22286
1470. hydrosulfide = S2- + H+
   enzyme: no enzyme assigned
   note: natural substrates
   ids: MetaCyc RXN-22287
1471. oxoarsinite + H2O = arsenite
   enzyme: no enzyme assigned
   note: |FRAME: CPD-24317 Oxoarsinite| is hydrolyzed in aqueous solution, generating |FRAME: CPD-763| |CITS: [32435915]|.; natural substrates
   ids: MetaCyc RXN-22312
1472. arsenic trioxide + H2O = arsenite + H+
   enzyme: no enzyme assigned
   note: |FRAME: CPD-24315 "Arsenic trioxide"| is hydrolyzed in aqueous solution, generating |FRAME: CPD-763| |CITS: [32435915]|.; natural substrates
   ids: MetaCyc RXN-22313
1473. arsinous acid = arsinite + H+
   enzyme: no enzyme assigned
   note: natural substrates
   ids: MetaCyc RXN-22314
1474. arsenite = arsenite2- + H+
   enzyme: no enzyme assigned
   note: natural substrates
   ids: MetaCyc RXN-22316
1475. arsenite2- = arsenite3- + H+
   enzyme: no enzyme assigned
   note: natural substrates
   ids: MetaCyc RXN-22317
1476. methylarsonous acid = methylarsonite + H+
   enzyme: no enzyme assigned
   note: natural substrates
   ids: MetaCyc RXN-22318
1477. acetate = acetate + H+
   enzyme: no enzyme assigned
   note: natural substrates
   ids: MetaCyc RXN-22319
1478. arsenic trioxide = arsenic trioxide
   enzyme: no enzyme assigned
   note: natural substrates
   ids: MetaCyc RXN-22321
1479. trimethylarsane + hydrogen peroxide = trimethylarsine oxide + H2O
   enzyme: no enzyme assigned
   note: natural substrates
   ids: MetaCyc RXN-22327
1480. antimonous acid = antimonite + H+
   enzyme: no enzyme assigned
   note: natural substrates
   ids: MetaCyc RXN-22328
1481. tyrindoxyl sulfate + H2O = tyrindoxyl + sulfate + H+
   enzyme: no enzyme assigned
   note: natural substrates
   ids: MetaCyc RXN-22343
1482. tyrindoxyl + dioxygen = tyrindoleninone + H2O
   enzyme: no enzyme assigned
   note: natural substrates
   ids: MetaCyc RXN-22344
1483. tyrindoleninone + reduced two electron carrier = tyriverdin + oxidized electron carrier
   enzyme: no enzyme assigned
   note: natural substrates, generic
   ids: MetaCyc RXN-22345
1484. tyriverdin + reduced two electron carrier = 6,6-dibromoindigo + methanethiol + oxidized electron carrier
   enzyme: no enzyme assigned
   note: natural substrates, generic
   ids: MetaCyc RXN-22346
1485. H+ + silicate = H+ + silicate
   enzyme: no enzyme assigned
   note: natural substrates
   ids: MetaCyc RXN-22347
1486. methylarsonate = methylarsonate + H+
   enzyme: no enzyme assigned
   note: natural substrates
   ids: MetaCyc RXN-22348
1487. dimethylarsinate = cacodylate + H+
   enzyme: no enzyme assigned
   note: natural substrates
   ids: MetaCyc RXN-22349
1488. silicate = silicate
   enzyme: no enzyme assigned
   note: natural substrates
   ids: MetaCyc RXN-22350
1489. methylarsonate = methylarsonate
   enzyme: no enzyme assigned
   note: natural substrates
   ids: MetaCyc RXN-22351
1490. dimethylarsinate = dimethylarsinate
   enzyme: no enzyme assigned
   note: natural substrates
   ids: MetaCyc RXN-22352
1491. borate = borate
   enzyme: no enzyme assigned
   note: natural substrates
   ids: MetaCyc RXN-22353
1492. roxarsone (III) + glutathione = roxarsone (III)-glutathione complex + H2O
   enzyme: no enzyme assigned
   note: natural substrates
   ids: MetaCyc RXN-22359
1493. methylroxarsone (III) + dioxygen = methylroxarsone (V) + H+
   enzyme: no enzyme assigned
   note: natural substrates
   ids: MetaCyc RXN-22360
1494. (3-amino-4-hydroxyphenyl)(methyl)arsinous acid + dioxygen = (3-amino-4-hydroxyphenyl)(methyl)arsinate + H+
   enzyme: no enzyme assigned
   note: natural substrates
   ids: MetaCyc RXN-22361
1495. (3-amino-4-hydroxyphenyl)arsonous acid + glutathione = HAPA (III)-glutathione complex + H2O
   enzyme: no enzyme assigned
   note: natural substrates
   ids: MetaCyc RXN-22362
1496. (4-aminophenyl)arsonous acid + dioxygen = arsanilate + H+
   enzyme: no enzyme assigned
   note: natural substrates
   ids: MetaCyc RXN-22368
1497. roxarsone (III) = roxarsone (III)
   enzyme: no enzyme assigned
   note: natural substrates
   ids: MetaCyc RXN-22376
1498. methylarsonite = methylarsonite
   enzyme: no enzyme assigned
   note: natural substrates
   ids: MetaCyc RXN-22378
1499. methylarsonous acid = methylarsonous acid
   enzyme: no enzyme assigned
   note: natural substrates
   ids: MetaCyc RXN-22386
1500. H2O = H2O
   enzyme: no enzyme assigned
   note: natural substrates
   ids: MetaCyc RXN-22387,TRANS-RXN-145,TRANS-RXN0-547,TRANS-RXN0-603
1501. dihydrogen phosphate = phosphate + H+
   enzyme: no enzyme assigned
   note: natural substrates
   ids: MetaCyc RXN-22388
1502. dimethylmonothioarsinate + H2O = dimethylarsinate + hydrogen sulfide
   enzyme: no enzyme assigned
   note: natural substrates
   ids: MetaCyc RXN-22391
1503. arsenous acid + trypanothione = arsenic trypanothione + H2O
   enzyme: no enzyme assigned
   note: |FRAME: GLUTATHIONE Glutathione| (GSH) is the major thiol in mammalian cells, present at millimolar concentrations. It reacts readily with As(III) to form the triglutathione complex inside cells |CITS: [7841340]|. Some microorganisms use thiols other than GSH as their major intracellular reductant and may form different As—thiol conjugates |CITS: [25325836]|.  The |FRAME: CPD-22658| complex is unstable in vitro, and dithiols (such as cysteine groups of |FRAME: EC-2.1.1.137|) can readily abstract As(III) from it |CITS: [25325836]|.; natural substrates
   ids: MetaCyc RXN-22397
1504. monomethylarsino-diglutathione + [arsenite methyltransferase] = methylarsenite-[arsenite methyltransferase] + glutathione
   enzyme: no enzyme assigned
   note: natural substrates, protein
   ids: MetaCyc RXN-22401
1505. sulfanylarsonate + hydrogen sulfide + H+ = [dihydroxy(sulfanylidene)-lambda5-arsanyl]sulfanide + H2O
   enzyme: no enzyme assigned
   note: Thioarsenates have been reported from reducing sulfide-containing solutions. The unexpected finding of pentavalent AsV in thioarsenates in strongly reducing systems is explained by the high affinity between AsIII and sulfur |CITS: [16173549]|.; natural substrates
   ids: MetaCyc RXN-22404
1506. [dihydroxy(sulfanylidene)-lambda5-arsanyl]sulfanide + hydrogen sulfide = [hydroxy(sulfanidyl)sulfanylidene-lambda5-arsanyl]sulfanide + H2O + H+
   enzyme: no enzyme assigned
   note: Thioarsenates have been reported from reducing sulfide-containing solutions. The unexpected finding of pentavalent AsV in thioarsenates in strongly reducing systems is explained by the high affinity between AsIII and sulfur |CITS: [16173549]|.; natural substrates
   ids: MetaCyc RXN-22405
1507. [hydroxy(sulfanidyl)sulfanylidene-lambda5-arsanyl]sulfanide + hydrogen sulfide = [disulfanidyl(sulfanylidene)-lambda5-arsanyl]sulfanide + H2O + H+
   enzyme: no enzyme assigned
   note: Thioarsenates have been reported from reducing sulfide-containing solutions. The unexpected finding of pentavalent AsV in thioarsenates in strongly reducing systems is explained by the high affinity between AsIII and sulfur |CITS: [16173549]|.; natural substrates
   ids: MetaCyc RXN-22406
1508. sulfanylarsonate + H2O = arsenate + hydrogen sulfide
   enzyme: no enzyme assigned
   note: natural substrates
   ids: MetaCyc RXN-22407
1509. 2-amino-Delta2-thiazoline-4-carboxylate + H2O = N-carbamoyl-L-cysteine + H+
   enzyme: no enzyme assigned
   note: natural substrates
   ids: MetaCyc RXN-22428
1510. L-glutamate + methanopterin = sarcinapterin + H2O
   enzyme: no enzyme assigned
   note: natural substrates
   ids: MetaCyc RXN-22441
1511. Na+ + L-threonine = Na+ + L-threonine
   enzyme: no enzyme assigned
   note: natural substrates
   ids: MetaCyc RXN-22449
1512. glutathione + chlorothalonil = 4-(glutathion-S-yl)-2,5,6-trichloroisophthalonitril + chloride + H+
   enzyme: no enzyme assigned
   note: natural substrates
   ids: MetaCyc RXN-22465
1513. glutathione + 4-(glutathion-S-yl)-2,5,6-trichloroisophthalonitril = 4,6-bis(glutathion-S-yl)-2,5-dichloroisophthalonitril + chloride + H+
   enzyme: no enzyme assigned
   note: natural substrates
   ids: MetaCyc RXN-22466
1514. glutathione + 4,6-bis(glutathion-S-yl)-2,5-dichloroisophthalonitril = 2,4,6-tris(glutathion-S-yl)-5-chloroisophthalonitril + chloride + H+
   enzyme: no enzyme assigned
   note: natural substrates
   ids: MetaCyc RXN-22467
1515. 4-methyl-2-oxobutyrolactone + H2O = (S)-4-hydroxy-2-oxopentanoate + H+
   enzyme: no enzyme assigned
   note: natural substrates
   ids: MetaCyc RXN-22501
1516. CPD-24744 = N-glycolyl-beta-neuraminate
   enzyme: no enzyme assigned
   note: natural substrates
   ids: MetaCyc RXN-22512
1517. N-glycolyl-alpha-neuraminate = CPD-24744
   enzyme: no enzyme assigned
   note: natural substrates
   ids: MetaCyc RXN-22514
1518. H+ + trimethylamine = H+ + trimethylamine
   enzyme: no enzyme assigned
   note: natural substrates
   ids: MetaCyc RXN-22518
1519. Ndelta-hydroxy-Nomega-methyl-Nomega'-nitroso-L-citrulline + reduced one electron carrier = Ndelta-hydroxy-Nomega-methyl-L-citrulline + nitric oxide + oxidized electron carrier
   enzyme: no enzyme assigned
   note: natural substrates, generic
   ids: MetaCyc RXN-22537
1520. 5-oxo-L-lysine = 5-(aminomethyl)-3,4-dihydro-2H-pyrrole-2-carboxylate + H2O + H+
   enzyme: no enzyme assigned
   note: natural substrates
   ids: MetaCyc RXN-22542
1521. cytosine in DNA + H2O = uracil in DNA + ammonia
   enzyme: no enzyme assigned
   note: natural substrates, nucleotide
   ids: MetaCyc RXN-22577
1522. D-glucose + Na+ = D-glucose + Na+
   enzyme: no enzyme assigned
   note: natural substrates
   ids: MetaCyc RXN-22596
1523. (R)-lactate + H+ = (R)-lactate
   enzyme: no enzyme assigned
   note: natural substrates
   ids: MetaCyc RXN-22604
1524. (S)-lactate + H+ = (S)-lactate
   enzyme: no enzyme assigned
   note: natural substrates
   ids: MetaCyc RXN-22605
1525. lactate + H+ = lactate
   enzyme: no enzyme assigned
   note: natural substrates
   ids: MetaCyc RXN-22607
1526. [1-Cys-peroxiredoxin]-S-hydroxy-L-cysteine + reduced thioredoxin = [1-Cys-peroxiredoxin]-L-cysteine + oxidized thioredoxin + H2O
   enzyme: no enzyme assigned
   note: natural substrates, generic
   ids: MetaCyc RXN-22616
1527. hydrogen peroxide + [1-Cys-peroxiredoxin]-L-cysteine = [1-Cys-peroxiredoxin]-S-hydroxy-L-cysteine + H2O
   enzyme: no enzyme assigned
   note: natural substrates
   ids: MetaCyc RXN-22618
1528. [2-Cys peroxiredoxin] with reduced L-cysteine residues + hydrogen peroxide = [2-Cys peroxiredoxin] with hydroxylated L-cysteine + H2O
   enzyme: no enzyme assigned
   note: natural substrates, generic
   ids: MetaCyc RXN-22619
1529. L-arginine + H+ = L-arginine + H+
   enzyme: no enzyme assigned
   note: natural substrates
   ids: MetaCyc RXN-22625,TRANS-RXN-402
1530. [alpha-tubulin]-N6-acetyl-L-lysine + H2O = [alpha-tubuline]-L-lysine + acetate
   enzyme: no enzyme assigned
   note: natural substrates
   ids: MetaCyc RXN-22631
1531. glutathione + fumarate = S-(2-succinyl)-glutathione
   enzyme: no enzyme assigned
   note: natural substrates
   ids: MetaCyc RXN-22643
1532. [NiFe]-hydrogenase Ni-C state + oxidized electron carrier = [NiFe]-hydrogenase Ni-SIa state + reduced one electron carrier
   enzyme: no enzyme assigned
   note: natural substrates, generic, protein
   ids: MetaCyc RXN-22651
1533. [NiFe]-hydrogenase Ni-R state + H+ + oxidized electron carrier = [NiFe]-hydrogenase Ni-C state + reduced one electron carrier
   enzyme: no enzyme assigned
   note: natural substrates, generic, protein
   ids: MetaCyc RXN-22652
1534. [NiFe]-hydrogenase Ni-SIa state + H2 = [NiFe]-hydrogenase Ni-R state + H+
   enzyme: no enzyme assigned
   note: natural substrates, protein
   ids: MetaCyc RXN-22653
1535. H2 + oxidized electron carrier = reduced one electron carrier
   enzyme: no enzyme assigned
   note: natural substrates, generic
   ids: MetaCyc RXN-22654
1536. molnupiravir + H2O = N4-hydroxycytidine + isobutanoate + H+
   enzyme: no enzyme assigned
   note: natural substrates
   ids: MetaCyc RXN-22656
1537. glycine + crotonyl-[acp] = (R)-3-[(carboxylmethyl)amino]butanoyl-[acp] + H+
   enzyme: no enzyme assigned
   note: natural substrates
   ids: MetaCyc RXN-22661
1538. (R)-3-[(carboxylmethyl)amino]butanoyl-[acp] + H2O = (R)-3-[(carboxylmethyl)amino]butanoate + soluble [acyl-carrier protein] + H+
   enzyme: no enzyme assigned
   note: natural substrates, generic, protein
   ids: MetaCyc RXN-22662
1539. crotonate + ATP + H+ = (crotonyl)adenylate + diphosphate
   enzyme: no enzyme assigned
   note: natural substrates
   ids: MetaCyc RXN-22667
1540. (crotonyl)adenylate + soluble [acyl-carrier protein] = crotonyl-[acp] + AMP + H+
   enzyme: no enzyme assigned
   note: natural substrates, generic, protein
   ids: MetaCyc RXN-22668
1541. (3R)-3-isocyanylbutanoate + ATP + H+ = ((R)-3-isocyanylbutanoyl)adenylate + diphosphate
   enzyme: no enzyme assigned
   note: natural substrates
   ids: MetaCyc RXN-22669
1542. glycine + (2E)-unsaturated fatty acyl-[acp] = (R)-3-[(carboxylmethyl)amino]fatty acyl-[acp] + H+
   enzyme: no enzyme assigned
   note: natural substrates, generic
   ids: MetaCyc RXN-22677
1543. (R)-3-[(carboxylmethyl)amino]fatty acyl-[acp] + H2O = (3R)-3-[(carboxylmethyl)amino]fatty acid + soluble [acyl-carrier protein] + H+
   enzyme: no enzyme assigned
   note: natural substrates, generic, protein
   ids: MetaCyc RXN-22678
1544. (L-lysyl)adenylate + holo-[L-lysyl-carrier protein] = L-lysyl-[L-lysyl-carrier protein] + AMP + H+
   enzyme: no enzyme assigned
   note: natural substrates, protein
   ids: MetaCyc RXN-22680
1545. 3-sulfino-L-alanine + [L-cysteine desulfurase]-L-cysteine = L-alanine + [L-cysteine desulfurase]-S-sulfinato-L-cysteine
   enzyme: no enzyme assigned
   note: natural substrates, protein
   ids: MetaCyc RXN-22695
1546. [L-cysteine desulfurase]-S-sulfinato-L-cysteine + H2O = [L-cysteine desulfurase]-L-cysteine + sulfite + H+
   enzyme: no enzyme assigned
   note: natural substrates, protein
   ids: MetaCyc RXN-22696
1547. [L-cysteine desulfurase]-S-sulfanyl-L-cysteine + [molybdopterin synthase sulfurtransferase]-L-cysteine = [L-cysteine desulfurase]-L-cysteine + [molybdopterin synthase sulfurtransferase]-S-sulfanyl-L-cysteine
   enzyme: no enzyme assigned
   note: A pyridoxal-phosphate protein. The sulfur from free L-cysteine is first transferred to a cysteine residue in the active site, and then passed on to various other acceptors. The enzyme is involved in the biosynthesis of iron-sulfur clusters, thio-nucleosides in tRNA, thiamine, biotin, lipoate and pyranopterin (molybdopterin) |CITS: [12382038]|. In Azotobacter vinelandii, this sulfur provides the inorganic sulfide required for nitrogenous metallocluster formation |CITS: [8464885]|.  This is one of two reactions catalyzed by the enzyme. The overall reaction is given above.; natural substrates, protein
   ids: MetaCyc RXN-22697
1548. 4-(1-methyl-2-pyrrolidinyl)-3-oxobutanoate + 1-methylpyrrolinium + H+ = cuscohygrine + CO2
   enzyme: no enzyme assigned
   note: natural substrates
   ids: MetaCyc RXN-22719
1549. keto-D-tagatose 1-phosphate = alpha-D-tagatopyranose 1-phosphate
   enzyme: no enzyme assigned
   note: natural substrates
   ids: MetaCyc RXN-22721
1550. keto-D-tagatose 1-phosphate = D-tagatofuranose 1-phosphate
   enzyme: no enzyme assigned
   note: natural substrates
   ids: MetaCyc RXN-22722
1551. D-tagatopyranose = keto-D-tagatose
   enzyme: no enzyme assigned
   note: natural substrates
   ids: MetaCyc RXN-22723
1552. (2S)-2-amino-4-deoxy-chorismate = anthranilate + pyruvate + H+
   enzyme: no enzyme assigned
   note: natural substrates
   ids: MetaCyc RXN-22729
1553. orsellinoyl-[pks] + H2O = lecanorate + holo acp domain within a [polyketide synthase] + H+
   enzyme: no enzyme assigned
   note: natural substrates, generic, polymer, protein
   ids: MetaCyc RXN-22733
1554. 3-methylorsellinoyl-[pks] + H2O = 4-O-demethylbarbatate + holo acp domain within a [polyketide synthase] + H+
   enzyme: no enzyme assigned
   note: natural substrates, generic, polymer, protein
   ids: MetaCyc RXN-22752
1555. acetyl-CoA + malonyl-CoA + S-adenosyl-L-methionine + holo acp domain within a [polyketide synthase] + H+ = 3-methylorsellinoyl-[pks] + coenzyme A + S-adenosyl-L-homocysteine + CO2 + H2O
   enzyme: no enzyme assigned
   note: natural substrates, generic, polymer, protein
   ids: MetaCyc RXN-22756
1556. 4-[1-methyl-2-(5-hydroxy)pyrrolidinyl]-3-oxobutanoate = 4-(1-methyl-2-Delta1-pyrrolidinyl)-3-oxobutanoate + H2O
   enzyme: no enzyme assigned
   note: natural substrates
   ids: MetaCyc RXN-22758
1557. proatranorin IV + dioxygen + reduced [NADPH-hemoprotein reductase] = proatranorin V + H2O + oxidized [NADPH-hemoprotein reductase]
   enzyme: no enzyme assigned
   note: natural substrates, generic, protein
   ids: MetaCyc RXN-22759
1558. proatranorin V = atranorin + H2O
   enzyme: no enzyme assigned
   note: natural substrates
   ids: MetaCyc RXN-22760
1559. 4-(1-methyl-2-pyrrolidinyl)-3-oxobutanoate + dioxygen + reduced [NADPH-hemoprotein reductase] = 4-[1-methyl-2-(5-hydroxy)pyrrolidinyl]-3-oxobutanoate + oxidized [NADPH-hemoprotein reductase] + H2O
   enzyme: no enzyme assigned
   note: natural substrates, generic, protein
   ids: MetaCyc RXN-22761
1560. 4-(1-methyl-2-Delta1-pyrrolidinyl)-3-oxobutanoate + H+ = tropinone + CO2
   enzyme: no enzyme assigned
   note: natural substrates
   ids: MetaCyc RXN-22762
1561. proatranorin II + dioxygen + reduced [NADPH-hemoprotein reductase] = proatranorin VI + H2O + oxidized [NADPH-hemoprotein reductase]
   enzyme: no enzyme assigned
   note: natural substrates, generic, protein
   ids: MetaCyc RXN-22764
1562. proatranorin VI = proatranorin III + H2O
   enzyme: no enzyme assigned
   note: natural substrates
   ids: MetaCyc RXN-22765
1563. N-(1-deoxy-D-fructos-1-yl)glycine + dioxygen = 2-[(E)-[(3S,4R,5R)-3,4,5,6-tetrahydroxy-2-oxohexylidene]amino]acetate + hydrogen peroxide + H+
   enzyme: no enzyme assigned
   note: natural substrates
   ids: MetaCyc RXN-22779
1564. 2-[(E)-[(3S,4R,5R)-3,4,5,6-tetrahydroxy-2-oxohexylidene]amino]acetate + H2O + H+ = D-glucosone + glycine
   enzyme: no enzyme assigned
   note: natural substrates
   ids: MetaCyc RXN-22780
1565. N-(1-deoxy-D-fructos-1-yl)-L-valine + dioxygen = 3-methyl-2-[(E)-[(3S,4R,5R)-3,4,5,6-tetrahydroxy-2-oxohexylidene]amino]butanoate + hydrogen peroxide + H+
   enzyme: no enzyme assigned
   note: natural substrates
   ids: MetaCyc RXN-22788
1566. 3-methyl-2-[(E)-[(3S,4R,5R)-3,4,5,6-tetrahydroxy-2-oxohexylidene]amino]butanoate + H2O + H+ = D-glucosone + L-valine
   enzyme: no enzyme assigned
   note: natural substrates
   ids: MetaCyc RXN-22789
1567. N-(1-deoxy-D-fructos-1-yl)-L-glutamine + dioxygen = 4-carbamoyl-2-[(E)-[(3S,4R,5R)-3,4,5,6-tetrahydroxy-2-oxohexylidene]amino]butanoate + hydrogen peroxide + H+
   enzyme: no enzyme assigned
   note: natural substrates
   ids: MetaCyc RXN-22791
1568. 4-carbamoyl-2-[(E)-[(3S,4R,5R)-3,4,5,6-tetrahydroxy-2-oxohexylidene]amino]butanoate + H2O + H+ = D-glucosone + L-glutamine
   enzyme: no enzyme assigned
   note: natural substrates
   ids: MetaCyc RXN-22792
1569. N-(1-deoxy-D-fructos-1-yl)amine + dioxygen = oxidized N-(1-deoxy-D-fructos-1-yl)amine + hydrogen peroxide
   enzyme: no enzyme assigned
   note: natural substrates, generic
   ids: MetaCyc RXN-22796
1570. oxidized N-(1-deoxy-D-fructos-1-yl)amine + H2O + H+ = (1-deoxy-D-fructos-1-yl)amine + aldehyde
   enzyme: no enzyme assigned
   note: natural substrates, generic
   ids: MetaCyc RXN-22797
1571. N6-(1-deoxy-D-fructos-1-yl)-L-lysine + dioxygen = (2S,6E)-2-amino-6-{[(3S,4R,5R)-3,4,5,6-tetrahydroxy-2-oxohexyl]imino}hexanoate + hydrogen peroxide + H+
   enzyme: no enzyme assigned
   note: natural substrates
   ids: MetaCyc RXN-22798
1572. (2S,6E)-2-amino-6-{[(3S,4R,5R)-3,4,5,6-tetrahydroxy-2-oxohexyl]imino}hexanoate + H2O + H+ = (1-deoxy-D-fructos-1-yl)amine + (S)-2-amino-6-oxohexanoate
   enzyme: no enzyme assigned
   note: natural substrates
   ids: MetaCyc RXN-22799
1573. N-(1-deoxy-D-fructos-1-yl)-6-aminohexanoate + dioxygen = (6E)-6-{[(3S,4R,5R)-3,4,5,6-tetrahydroxy-2-oxohexyl]imino}hexanoate + hydrogen peroxide + H+
   enzyme: no enzyme assigned
   note: natural substrates
   ids: MetaCyc RXN-22800
1574. (6E)-6-{[(3S,4R,5R)-3,4,5,6-tetrahydroxy-2-oxohexyl]imino}hexanoate + H2O + H+ = (1-deoxy-D-fructos-1-yl)amine + 6-oxohexanoate
   enzyme: no enzyme assigned
   note: natural substrates
   ids: MetaCyc RXN-22801
1575. D-xylofuranose = D-xylopyranose
   enzyme: no enzyme assigned
   note: natural substrates
   ids: MetaCyc RXN-22817
1576. L-valine + ATP + H+ = (L-valyl)adenylate + diphosphate
   enzyme: no enzyme assigned
   note: natural substrates
   ids: MetaCyc RXN-22838
1577. (L-valyl)adenylate + holo-[valyl-carrier protein] = L-valyl-[valyl-carrier protein] + AMP + H+
   enzyme: no enzyme assigned
   note: natural substrates, protein
   ids: MetaCyc RXN-22842
1578. D-valine + ATP + H+ = (D-valyl)adenylate + diphosphate
   enzyme: no enzyme assigned
   note: natural substrates
   ids: MetaCyc RXN-22844
1579. 3-methyl-2-oxobutanoate + ATP + H+ = (3-methyl-2-oxobutanoyl)adenylate + diphosphate
   enzyme: no enzyme assigned
   note: natural substrates
   ids: MetaCyc RXN-22847
1580. (3-methyl-2-oxobutanoyl)adenylate + holo-[3-methyl-2-oxobutanoyl-carrier protein] = 3-methyl-2-oxobutanoyl-[3-methyl-2-oxobutanoyl-carrier protein] + AMP + H+
   enzyme: no enzyme assigned
   note: natural substrates, protein
   ids: MetaCyc RXN-22848